# ZNF17
Organism: Homo sapiens
Identifier: P17021
Protein name: Zinc finger protein 17

Regulation collected from pathway and interaction resources:
Transcription factors without a cited paper, each regulates transcription of ZNF17: STAT1 [JASPAR, KEGG, DoRothEA confidence C]

Intercellular roles and location: intracellular